Impa1, inositol (myo)-1(or 4)-monophosphatase 1 (Mus musculus)

Lipid-related gene in the LIPID MAPS Proteome Database (LMP002809). Gene ID 55980. UniProt Q924B0.

Synonyms: 2610002K09Rik; 2900059K10Rik; AI325909
Map Location: 3 A1 3
GO function: inositol monophosphate 1-phosphatase activity (ISO); protein homodimerization activity (ISO)
GO process: inositol metabolic process (TAS); inositol phosphate dephosphorylation (ISO); phosphatidylinositol biosynthetic process (IEA); phosphatidylinositol phosphorylation (IEA); signal transduction (IEA)
GO component: cytoplasm (ISO); extracellular vesicular exosome (IEA)
Domains: Inositol monophosphatase, Lithium-sensitive; Inositol monophosphatase, conserved site; Inositol monophosphatase, metal-binding site; Inositol_monophosphatase